Transport Outer Membrane Porin in Escherichia coli UTI89
Subsystem of iUTI89_1310, a genome-scale metabolic model of Escherichia coli UTI89. It holds 20 reactions and 5 genes.

- Isocitrate [extracellular space] <-> Isocitrate [periplasm]. Citrate transport via diffusion extracellular to periplasm, encoded by phoE or ompN or ompC.
- Deoxyribose [extracellular space] <-> Deoxyribose [periplasm]. Deoxyribose transport via diffusion extracellular to periplasm, encoded by phoE or ompN or ompC.
- L Cystine [extracellular space] <-> L Cystine [periplasm]. L cystine transport via diffusion extracellular to periplasm, encoded by phoE or ompN or ompC.
- 3-Phospho-D-glycerate [extracellular space] <-> 3-Phospho-D-glycerate [periplasm]. 3 Phospho D glycerate transport via diffusion extracellular to periplasm, encoded by phoE or ompN or ompC.
- Oxaloacetate [extracellular space] <-> Oxaloacetate [periplasm]. Oxaloacetate transport via diffusion extracellular to periplasm (EC 5.3.2.2), encoded by ompN or phoE or ompC.
- Tetrathionate [extracellular space] <-> Tetrathionate [periplasm]. Tetrathionate transport via diffusion extracellular to periplasm, encoded by phoE or ompN or ompC.
- Salmochelin-SX [extracellular space] <-> Salmochelin-SX [periplasm]. Salmochelin SX via diffusion extracellular to periplasm, encoded by phoE or ompN or ompC.
- D-Tagatose [extracellular space] <-> D-Tagatose [periplasm]. D Tagatose transport via diffusion extracellular to periplasm, encoded by phoE or ompN or ompC.
- Cis-Aconitate [extracellular space] <-> Cis-Aconitate [periplasm]. Cisaconitat transport via diffusion extracellular to periplasm, encoded by phoE or ompN or ompC.
- Aminoimidazole-riboside [extracellular space] <-> Aminoimidazole-riboside [periplasm]. Aminoimidazole riboside transport via diffusion extracellular to periplasm, encoded by phoE or ompN or ompC.
- D Galactosamine [extracellular space] <-> D Galactosamine [periplasm]. D Galactosamine transport transport via diffusion extracellular to periplasm, encoded by phoE or ompF or ompN or ompC.
- Salicin [extracellular space] <-> Salicin [periplasm]. Salicin transport transport via diffusion extracellular to periplasm, encoded by phoE or ompF or ompN or ompC.
- Salicin [periplasm] -> Salicin [cytosol]. Salicin transport via permease, encoded by UTI89_C1753.
- 2-Aminoethylphosphonate [extracellular space] <-> 2-Aminoethylphosphonate [periplasm]. AEP transport via diffusion extracellular to periplasm, encoded by phoE or ompN or ompC.
- D-Glycerate 2-phosphate [extracellular space] <-> D-Glycerate 2-phosphate [periplasm]. D Glycerate 2 phosphate transport via diffusion extracellular to periplasm, encoded by phoE or ompN or ompC.
- Formamide [extracellular space] <-> Formamide [periplasm]. Formamide transport via diffusion extracellular to periplasm, encoded by phoE or ompN or ompC.
- Raffinose [extracellular space] <-> Raffinose [periplasm]. Raffinose transport transport via diffusion extracellular to periplasm, encoded by phoE or ompF or ompN or ompC.
- Cellobiose [extracellular space] <-> Cellobiose [periplasm]. Cellobiose transport transport via diffusion extracellular to periplasm, encoded by phoE or ompF or ompN or ompC.
- Cellobiose [periplasm] -> Cellobiose [cytosol]. Cellobiose transport via permease, encoded by UTI89_C1753.
- 3 Hydroxyphenylacetic acid [extracellular space] <-> 3 Hydroxyphenylacetic acid [periplasm]. 3 hydroxyphenylacetic acid transport via diffusion extracellular to periplasm, encoded by phoE or ompF or ompN or ompC.

Genes: phoE, ompN, ompC, ompF, UTI89_C1753